Organism: Yersinia pestis bv. Antiqua (strain Angola)

Sub-pathway: CoA from (R)-pantothenate
Step 1 of 5: Pantothenate kinase, gene coaA (YpAngola_A3395), UniProt A9R361, EC 2.7.1.33
  (R)-pantothenate + ATP = (R)-4'-phosphopantothenate + ADP + H(+) [RHEA:16373]
  Location: Cytoplasm
  Evidence for the pathway: by sequence model
Step 4 of 5: Phosphopantetheine adenylyltransferase, gene coaD (YpAngola_A0059), UniProt A9R678, EC 2.7.7.3
  (R)-4'-phosphopantetheine + ATP + H(+) = 3'-dephospho-CoA + diphosphate [RHEA:19801]
  Cofactors: Mg(2+)
  Location: Cytoplasm
  Function: Reversibly transfers an adenylyl group from ATP to 4'-phosphopantetheine, yielding dephospho-CoA (dPCoA) and pyrophosphate.
  Evidence for the pathway: by sequence model

Pathway: coenzyme A biosynthesis (cofactor biosynthesis) in Yersinia pestis bv. Antiqua (strain Angola).
